Relations of Homo sapiens MIR4300 in Comparative Toxicogenomics Database, through Pathway Commons

MIR4300 is affected by hydrogen peroxide [PMID 26339600].